methacrylaldehyde (part 27 of 27)
Homo sapiens, Comparative Toxicogenomics Database, MeSH C039175

- [Air Pollutants results in increased abundance of [Acrolein co-treated with methacrylaldehyde co-treated with alpha-pinene co-treated with Ozone]] which results in increased oxidation of ZMYM3 mRNA (PMID 32699268)
- [Acrolein co-treated with methacrylaldehyde co-treated with alpha-pinene co-treated with Ozone] results in decreased expression of ZMYM5 mRNA (PMID 32699268)
- [Air Pollutants results in increased abundance of [Acrolein co-treated with methacrylaldehyde co-treated with alpha-pinene co-treated with Ozone]] which results in decreased expression of ZMYM5 mRNA (PMID 32699268)
- [Acrolein co-treated with methacrylaldehyde co-treated with Ozone] results in increased oxidation of ZMYND11 mRNA (PMID 32845096)
- [Acrolein co-treated with methacrylaldehyde co-treated with alpha-pinene co-treated with Ozone] results in decreased expression of ZMYND8 mRNA (PMID 32699268)
- [Acrolein co-treated with methacrylaldehyde co-treated with Ozone] results in decreased expression of ZMYND8 mRNA (PMID 32845096)
- [Air Pollutants results in increased abundance of [Acrolein co-treated with methacrylaldehyde co-treated with alpha-pinene co-treated with Ozone]] which results in decreased expression of ZMYND8 mRNA (PMID 32699268)
- [Acrolein co-treated with methacrylaldehyde co-treated with alpha-pinene co-treated with Ozone] results in decreased expression of ZNF12 mRNA (PMID 32699268)
- [Air Pollutants results in increased abundance of [Acrolein co-treated with methacrylaldehyde co-treated with alpha-pinene co-treated with Ozone]] which results in decreased expression of ZNF12 mRNA (PMID 32699268)
- [Acrolein co-treated with methacrylaldehyde co-treated with alpha-pinene co-treated with Ozone] results in decreased expression of ZNF180 mRNA (PMID 32699268)
- [Acrolein co-treated with methacrylaldehyde co-treated with Ozone] results in decreased expression of ZNF180 mRNA (PMID 32845096)
- [Air Pollutants results in increased abundance of [Acrolein co-treated with methacrylaldehyde co-treated with alpha-pinene co-treated with Ozone]] which results in decreased expression of ZNF180 mRNA (PMID 32699268)
- [Acrolein co-treated with methacrylaldehyde co-treated with alpha-pinene co-treated with Ozone] results in increased expression of ZNF185 mRNA (PMID 32699268)
- [Acrolein co-treated with methacrylaldehyde co-treated with Ozone] results in increased expression of ZNF185 mRNA (PMID 32845096)
- [Air Pollutants results in increased abundance of [Acrolein co-treated with methacrylaldehyde co-treated with alpha-pinene co-treated with Ozone]] which results in increased expression of ZNF185 mRNA (PMID 32699268)
- [Acrolein co-treated with methacrylaldehyde co-treated with alpha-pinene co-treated with Ozone] results in increased expression of ZNF211 mRNA (PMID 32699268)
- [Acrolein co-treated with methacrylaldehyde co-treated with Ozone] results in increased expression of ZNF211 mRNA (PMID 32845096)
- [Air Pollutants results in increased abundance of [Acrolein co-treated with methacrylaldehyde co-treated with alpha-pinene co-treated with Ozone]] which results in increased expression of ZNF211 mRNA (PMID 32699268)
- [Acrolein co-treated with methacrylaldehyde co-treated with alpha-pinene co-treated with Ozone] results in increased oxidation of ZNF215 mRNA (PMID 32699268)
- [Air Pollutants results in increased abundance of [Acrolein co-treated with methacrylaldehyde co-treated with alpha-pinene co-treated with Ozone]] which results in increased oxidation of ZNF215 mRNA (PMID 32699268)
- [Acrolein co-treated with methacrylaldehyde co-treated with alpha-pinene co-treated with Ozone] results in increased oxidation of ZNF219 mRNA (PMID 32699268)
- [Air Pollutants results in increased abundance of [Acrolein co-treated with methacrylaldehyde co-treated with alpha-pinene co-treated with Ozone]] which results in increased oxidation of ZNF219 mRNA (PMID 32699268)
- [Acrolein co-treated with methacrylaldehyde co-treated with alpha-pinene co-treated with Ozone] results in increased oxidation of ZNF224 mRNA (PMID 32699268)
- [Air Pollutants results in increased abundance of [Acrolein co-treated with methacrylaldehyde co-treated with alpha-pinene co-treated with Ozone]] which results in increased oxidation of ZNF224 mRNA (PMID 32699268)
- [Acrolein co-treated with methacrylaldehyde co-treated with alpha-pinene co-treated with Ozone] results in decreased expression of ZNF227 mRNA (PMID 32699268)
- [Air Pollutants results in increased abundance of [Acrolein co-treated with methacrylaldehyde co-treated with alpha-pinene co-treated with Ozone]] which results in decreased expression of ZNF227 mRNA (PMID 32699268)
- [Acrolein co-treated with methacrylaldehyde co-treated with alpha-pinene co-treated with Ozone] results in increased expression of ZNF23 mRNA (PMID 32699268)
- [Air Pollutants results in increased abundance of [Acrolein co-treated with methacrylaldehyde co-treated with alpha-pinene co-treated with Ozone]] which results in increased expression of ZNF23 mRNA (PMID 32699268)
- [Acrolein co-treated with methacrylaldehyde co-treated with alpha-pinene co-treated with Ozone] results in increased oxidation of ZNF24 mRNA (PMID 32699268)
- [Air Pollutants results in increased abundance of [Acrolein co-treated with methacrylaldehyde co-treated with alpha-pinene co-treated with Ozone]] which results in increased oxidation of ZNF24 mRNA (PMID 32699268)
- [Acrolein co-treated with methacrylaldehyde co-treated with alpha-pinene co-treated with Ozone] results in increased expression of ZNF256 mRNA (PMID 32699268)
- [Air Pollutants results in increased abundance of [Acrolein co-treated with methacrylaldehyde co-treated with alpha-pinene co-treated with Ozone]] which results in increased expression of ZNF256 mRNA (PMID 32699268)
- [Acrolein co-treated with methacrylaldehyde co-treated with alpha-pinene co-treated with Ozone] results in decreased expression of ZNF264 mRNA (PMID 32699268)
- [Air Pollutants results in increased abundance of [Acrolein co-treated with methacrylaldehyde co-treated with alpha-pinene co-treated with Ozone]] which results in decreased expression of ZNF264 mRNA (PMID 32699268)
- [Acrolein co-treated with methacrylaldehyde co-treated with alpha-pinene co-treated with Ozone] results in increased expression of ZNF268 mRNA (PMID 32699268)
- [Air Pollutants results in increased abundance of [Acrolein co-treated with methacrylaldehyde co-treated with alpha-pinene co-treated with Ozone]] which results in increased expression of ZNF268 mRNA (PMID 32699268)
- [Acrolein co-treated with methacrylaldehyde co-treated with alpha-pinene co-treated with Ozone] results in decreased expression of ZNF296 mRNA (PMID 32699268)
- [Air Pollutants results in increased abundance of [Acrolein co-treated with methacrylaldehyde co-treated with alpha-pinene co-treated with Ozone]] which results in decreased expression of ZNF296 mRNA (PMID 32699268)
- [Acrolein co-treated with methacrylaldehyde co-treated with alpha-pinene co-treated with Ozone] results in increased oxidation of ZNF30 mRNA (PMID 32699268)
- [Air Pollutants results in increased abundance of [Acrolein co-treated with methacrylaldehyde co-treated with alpha-pinene co-treated with Ozone]] which results in increased oxidation of ZNF30 mRNA (PMID 32699268)
- [Acrolein co-treated with methacrylaldehyde co-treated with Ozone] results in decreased expression of ZNF345 mRNA (PMID 32845096)
- [Acrolein co-treated with methacrylaldehyde co-treated with alpha-pinene co-treated with Ozone] results in increased oxidation of ZNF410 mRNA (PMID 32699268)
- [Air Pollutants results in increased abundance of [Acrolein co-treated with methacrylaldehyde co-treated with alpha-pinene co-treated with Ozone]] which results in increased oxidation of ZNF410 mRNA (PMID 32699268)
- [Acrolein co-treated with methacrylaldehyde co-treated with alpha-pinene co-treated with Ozone] results in decreased expression of ZNF418 mRNA (PMID 32699268)
- [Air Pollutants results in increased abundance of [Acrolein co-treated with methacrylaldehyde co-treated with alpha-pinene co-treated with Ozone]] which results in decreased expression of ZNF418 mRNA (PMID 32699268)
- [Acrolein co-treated with methacrylaldehyde co-treated with alpha-pinene co-treated with Ozone] results in decreased expression of and results in increased oxidation of ZNF45 mRNA (PMID 32699268)
- [Air Pollutants results in increased abundance of [Acrolein co-treated with methacrylaldehyde co-treated with alpha-pinene co-treated with Ozone]] which results in decreased expression of and results in increased oxidation of ZNF45 mRNA (PMID 32699268)
- [Acrolein co-treated with methacrylaldehyde co-treated with alpha-pinene co-treated with Ozone] results in decreased expression of ZNF451 mRNA (PMID 32699268)
- [Air Pollutants results in increased abundance of [Acrolein co-treated with methacrylaldehyde co-treated with alpha-pinene co-treated with Ozone]] which results in decreased expression of ZNF451 mRNA (PMID 32699268)
- [Acrolein co-treated with methacrylaldehyde co-treated with alpha-pinene co-treated with Ozone] results in increased oxidation of ZNF480 mRNA (PMID 32699268)
- [Air Pollutants results in increased abundance of [Acrolein co-treated with methacrylaldehyde co-treated with alpha-pinene co-treated with Ozone]] which results in increased oxidation of ZNF480 mRNA (PMID 32699268)
- [Acrolein co-treated with methacrylaldehyde co-treated with alpha-pinene co-treated with Ozone] results in decreased expression of ZNF487 mRNA (PMID 32699268)
- [Air Pollutants results in increased abundance of [Acrolein co-treated with methacrylaldehyde co-treated with alpha-pinene co-treated with Ozone]] which results in decreased expression of ZNF487 mRNA (PMID 32699268)
- [Acrolein co-treated with methacrylaldehyde co-treated with alpha-pinene co-treated with Ozone] results in increased oxidation of ZNF532 mRNA (PMID 32699268)
- [Air Pollutants results in increased abundance of [Acrolein co-treated with methacrylaldehyde co-treated with alpha-pinene co-treated with Ozone]] which results in increased oxidation of ZNF532 mRNA (PMID 32699268)
- [Acrolein co-treated with methacrylaldehyde co-treated with alpha-pinene co-treated with Ozone] results in increased expression of ZNF559 mRNA (PMID 32699268)
- [Acrolein co-treated with methacrylaldehyde co-treated with Ozone] results in increased expression of ZNF559 mRNA (PMID 32845096)
- [Air Pollutants results in increased abundance of [Acrolein co-treated with methacrylaldehyde co-treated with alpha-pinene co-treated with Ozone]] which results in increased expression of ZNF559 mRNA (PMID 32699268)
- [Acrolein co-treated with methacrylaldehyde co-treated with alpha-pinene co-treated with Ozone] results in decreased expression of and results in increased oxidation of ZNF562 mRNA (PMID 32699268)
- [Acrolein co-treated with methacrylaldehyde co-treated with Ozone] results in decreased expression of ZNF562 mRNA (PMID 32845096)
- [Air Pollutants results in increased abundance of [Acrolein co-treated with methacrylaldehyde co-treated with alpha-pinene co-treated with Ozone]] which results in decreased expression of and results in increased oxidation of ZNF562 mRNA (PMID 32699268)
- [Acrolein co-treated with methacrylaldehyde co-treated with alpha-pinene co-treated with Ozone] results in decreased expression of ZNF569 mRNA (PMID 32699268)
- [Acrolein co-treated with methacrylaldehyde co-treated with Ozone] results in decreased expression of ZNF569 mRNA (PMID 32845096)
- [Air Pollutants results in increased abundance of [Acrolein co-treated with methacrylaldehyde co-treated with alpha-pinene co-treated with Ozone]] which results in decreased expression of ZNF569 mRNA (PMID 32699268)
- [Acrolein co-treated with methacrylaldehyde co-treated with alpha-pinene co-treated with Ozone] results in increased oxidation of ZNF57 mRNA (PMID 32699268)
- [Air Pollutants results in increased abundance of [Acrolein co-treated with methacrylaldehyde co-treated with alpha-pinene co-treated with Ozone]] which results in increased oxidation of ZNF57 mRNA (PMID 32699268)
- [Acrolein co-treated with methacrylaldehyde co-treated with alpha-pinene co-treated with Ozone] results in decreased expression of ZNF573 mRNA (PMID 32699268)
- [Air Pollutants results in increased abundance of [Acrolein co-treated with methacrylaldehyde co-treated with alpha-pinene co-treated with Ozone]] which results in decreased expression of ZNF573 mRNA (PMID 32699268)
- [Acrolein co-treated with methacrylaldehyde co-treated with alpha-pinene co-treated with Ozone] results in increased oxidation of ZNF587B mRNA (PMID 32699268)
- [Air Pollutants results in increased abundance of [Acrolein co-treated with methacrylaldehyde co-treated with alpha-pinene co-treated with Ozone]] which results in increased oxidation of ZNF587B mRNA (PMID 32699268)
- [Acrolein co-treated with methacrylaldehyde co-treated with alpha-pinene co-treated with Ozone] results in decreased expression of ZNF589 mRNA (PMID 32699268)
- [Air Pollutants results in increased abundance of [Acrolein co-treated with methacrylaldehyde co-treated with alpha-pinene co-treated with Ozone]] which results in decreased expression of ZNF589 mRNA (PMID 32699268)
- [Acrolein co-treated with methacrylaldehyde co-treated with Ozone] results in increased oxidation of ZNF592 mRNA (PMID 32845096)
- [Acrolein co-treated with methacrylaldehyde co-treated with alpha-pinene co-treated with Ozone] results in decreased expression of ZNF597 mRNA (PMID 32699268)
- [Air Pollutants results in increased abundance of [Acrolein co-treated with methacrylaldehyde co-treated with alpha-pinene co-treated with Ozone]] which results in decreased expression of ZNF597 mRNA (PMID 32699268)
- [Acrolein co-treated with methacrylaldehyde co-treated with alpha-pinene co-treated with Ozone] results in decreased expression of ZNF608 mRNA (PMID 32699268)
- [Air Pollutants results in increased abundance of [Acrolein co-treated with methacrylaldehyde co-treated with alpha-pinene co-treated with Ozone]] which results in decreased expression of ZNF608 mRNA (PMID 32699268)
- [Acrolein co-treated with methacrylaldehyde co-treated with alpha-pinene co-treated with Ozone] results in increased oxidation of ZNF624 mRNA (PMID 32699268)
- [Air Pollutants results in increased abundance of [Acrolein co-treated with methacrylaldehyde co-treated with alpha-pinene co-treated with Ozone]] which results in increased oxidation of ZNF624 mRNA (PMID 32699268)
- [Acrolein co-treated with methacrylaldehyde co-treated with alpha-pinene co-treated with Ozone] results in increased oxidation of ZNF627 mRNA (PMID 32699268)
- [Air Pollutants results in increased abundance of [Acrolein co-treated with methacrylaldehyde co-treated with alpha-pinene co-treated with Ozone]] which results in increased oxidation of ZNF627 mRNA (PMID 32699268)
- [Acrolein co-treated with methacrylaldehyde co-treated with alpha-pinene co-treated with Ozone] results in decreased expression of ZNF644 mRNA (PMID 32699268)
- [Air Pollutants results in increased abundance of [Acrolein co-treated with methacrylaldehyde co-treated with alpha-pinene co-treated with Ozone]] which results in decreased expression of ZNF644 mRNA (PMID 32699268)
- [Acrolein co-treated with methacrylaldehyde co-treated with alpha-pinene co-treated with Ozone] results in increased expression of ZNF655 mRNA (PMID 32699268)
- [Air Pollutants results in increased abundance of [Acrolein co-treated with methacrylaldehyde co-treated with alpha-pinene co-treated with Ozone]] which results in increased expression of ZNF655 mRNA (PMID 32699268)
- [Acrolein co-treated with methacrylaldehyde co-treated with alpha-pinene co-treated with Ozone] results in decreased expression of ZNF667 mRNA (PMID 32699268)
- [Acrolein co-treated with methacrylaldehyde co-treated with Ozone] results in decreased expression of ZNF667 mRNA (PMID 32845096)
- [Air Pollutants results in increased abundance of [Acrolein co-treated with methacrylaldehyde co-treated with alpha-pinene co-treated with Ozone]] which results in decreased expression of ZNF667 mRNA (PMID 32699268)
- [Acrolein co-treated with methacrylaldehyde co-treated with alpha-pinene co-treated with Ozone] results in decreased expression of and results in increased oxidation of ZNF668 mRNA (PMID 32699268)
- [Air Pollutants results in increased abundance of [Acrolein co-treated with methacrylaldehyde co-treated with alpha-pinene co-treated with Ozone]] which results in decreased expression of and results in increased oxidation of ZNF668 mRNA (PMID 32699268)
- [Acrolein co-treated with methacrylaldehyde co-treated with alpha-pinene co-treated with Ozone] results in decreased expression of ZNF682 mRNA (PMID 32699268)
- [Air Pollutants results in increased abundance of [Acrolein co-treated with methacrylaldehyde co-treated with alpha-pinene co-treated with Ozone]] which results in decreased expression of ZNF682 mRNA (PMID 32699268)
- [Acrolein co-treated with methacrylaldehyde co-treated with alpha-pinene co-treated with Ozone] results in decreased expression of ZNF699 mRNA (PMID 32699268)
- [Air Pollutants results in increased abundance of [Acrolein co-treated with methacrylaldehyde co-treated with alpha-pinene co-treated with Ozone]] which results in decreased expression of ZNF699 mRNA (PMID 32699268)
- [Acrolein co-treated with methacrylaldehyde co-treated with alpha-pinene co-treated with Ozone] results in increased oxidation of ZNF707 mRNA (PMID 32699268)
- [Air Pollutants results in increased abundance of [Acrolein co-treated with methacrylaldehyde co-treated with alpha-pinene co-treated with Ozone]] which results in increased oxidation of ZNF707 mRNA (PMID 32699268)
- [Acrolein co-treated with methacrylaldehyde co-treated with alpha-pinene co-treated with Ozone] results in decreased expression of ZNF714 mRNA (PMID 32699268)
- [Air Pollutants results in increased abundance of [Acrolein co-treated with methacrylaldehyde co-treated with alpha-pinene co-treated with Ozone]] which results in decreased expression of ZNF714 mRNA (PMID 32699268)
- [Acrolein co-treated with methacrylaldehyde co-treated with alpha-pinene co-treated with Ozone] results in increased expression of ZNF717 mRNA (PMID 32699268)
- [Air Pollutants results in increased abundance of [Acrolein co-treated with methacrylaldehyde co-treated with alpha-pinene co-treated with Ozone]] which results in increased expression of ZNF717 mRNA (PMID 32699268)
- [Acrolein co-treated with methacrylaldehyde co-treated with alpha-pinene co-treated with Ozone] results in decreased expression of ZNF721 mRNA (PMID 32699268)
- [Air Pollutants results in increased abundance of [Acrolein co-treated with methacrylaldehyde co-treated with alpha-pinene co-treated with Ozone]] which results in decreased expression of ZNF721 mRNA (PMID 32699268)
- [Acrolein co-treated with methacrylaldehyde co-treated with alpha-pinene co-treated with Ozone] results in decreased expression of ZNF74 mRNA (PMID 32699268)
- [Air Pollutants results in increased abundance of [Acrolein co-treated with methacrylaldehyde co-treated with alpha-pinene co-treated with Ozone]] which results in decreased expression of ZNF74 mRNA (PMID 32699268)
- [Acrolein co-treated with methacrylaldehyde co-treated with alpha-pinene co-treated with Ozone] results in decreased expression of ZNF761 mRNA (PMID 32699268)
- [Air Pollutants results in increased abundance of [Acrolein co-treated with methacrylaldehyde co-treated with alpha-pinene co-treated with Ozone]] which results in decreased expression of ZNF761 mRNA (PMID 32699268)
- [Acrolein co-treated with methacrylaldehyde co-treated with alpha-pinene co-treated with Ozone] results in decreased expression of and results in increased oxidation of ZNF772 mRNA (PMID 32699268)
- [Acrolein co-treated with methacrylaldehyde co-treated with Ozone] results in decreased expression of ZNF772 mRNA (PMID 32845096)
- [Air Pollutants results in increased abundance of [Acrolein co-treated with methacrylaldehyde co-treated with alpha-pinene co-treated with Ozone]] which results in decreased expression of and results in increased oxidation of ZNF772 mRNA (PMID 32699268)
- [Acrolein co-treated with methacrylaldehyde co-treated with alpha-pinene co-treated with Ozone] results in increased oxidation of ZNF780A mRNA (PMID 32699268)
- [Acrolein co-treated with methacrylaldehyde co-treated with Ozone] results in increased oxidation of ZNF780A mRNA (PMID 32845096)
- [Air Pollutants results in increased abundance of [Acrolein co-treated with methacrylaldehyde co-treated with alpha-pinene co-treated with Ozone]] which results in increased oxidation of ZNF780A mRNA (PMID 32699268)
- [Acrolein co-treated with methacrylaldehyde co-treated with alpha-pinene co-treated with Ozone] results in increased oxidation of ZNF790 mRNA (PMID 32699268)
- [Air Pollutants results in increased abundance of [Acrolein co-treated with methacrylaldehyde co-treated with alpha-pinene co-treated with Ozone]] which results in increased oxidation of ZNF790 mRNA (PMID 32699268)
- [Acrolein co-treated with methacrylaldehyde co-treated with alpha-pinene co-treated with Ozone] results in decreased expression of ZNF791 mRNA (PMID 32699268)
- [Air Pollutants results in increased abundance of [Acrolein co-treated with methacrylaldehyde co-treated with alpha-pinene co-treated with Ozone]] which results in decreased expression of ZNF791 mRNA (PMID 32699268)
- [Acrolein co-treated with methacrylaldehyde co-treated with alpha-pinene co-treated with Ozone] results in increased expression of ZNF821 mRNA (PMID 32699268)
- [Air Pollutants results in increased abundance of [Acrolein co-treated with methacrylaldehyde co-treated with alpha-pinene co-treated with Ozone]] which results in increased expression of ZNF821 mRNA (PMID 32699268)
- [Acrolein co-treated with methacrylaldehyde co-treated with alpha-pinene co-treated with Ozone] results in increased expression of ZNF83 mRNA (PMID 32699268)
- [Air Pollutants results in increased abundance of [Acrolein co-treated with methacrylaldehyde co-treated with alpha-pinene co-treated with Ozone]] which results in increased expression of ZNF83 mRNA (PMID 32699268)
- [Acrolein co-treated with methacrylaldehyde co-treated with alpha-pinene co-treated with Ozone] results in increased expression of ZNG1C mRNA (PMID 32699268)
- [Air Pollutants results in increased abundance of [Acrolein co-treated with methacrylaldehyde co-treated with alpha-pinene co-treated with Ozone]] which results in increased expression of ZNG1C mRNA (PMID 32699268)
- [Acrolein co-treated with methacrylaldehyde co-treated with alpha-pinene co-treated with Ozone] results in increased oxidation of ZNG1E mRNA (PMID 32699268)
- [Air Pollutants results in increased abundance of [Acrolein co-treated with methacrylaldehyde co-treated with alpha-pinene co-treated with Ozone]] which results in increased oxidation of ZNG1E mRNA (PMID 32699268)
- [Acrolein co-treated with methacrylaldehyde co-treated with alpha-pinene co-treated with Ozone] results in increased oxidation of ZSCAN18 mRNA (PMID 32699268)
- [Air Pollutants results in increased abundance of [Acrolein co-treated with methacrylaldehyde co-treated with alpha-pinene co-treated with Ozone]] which results in increased oxidation of ZSCAN18 mRNA (PMID 32699268)
- [Acrolein co-treated with methacrylaldehyde co-treated with alpha-pinene co-treated with Ozone] results in increased expression of and results in increased oxidation of ZSCAN29 mRNA (PMID 32699268)
- [Air Pollutants results in increased abundance of [Acrolein co-treated with methacrylaldehyde co-treated with alpha-pinene co-treated with Ozone]] which results in increased expression of and results in increased oxidation of ZSCAN29 mRNA (PMID 32699268)
- [Acrolein co-treated with methacrylaldehyde co-treated with alpha-pinene co-treated with Ozone] results in decreased expression of ZXDC mRNA (PMID 32699268)
- [Air Pollutants results in increased abundance of [Acrolein co-treated with methacrylaldehyde co-treated with alpha-pinene co-treated with Ozone]] which results in decreased expression of ZXDC mRNA (PMID 32699268)

Effects on cell and tissue processes:
- [[Acrolein co-treated with methacrylaldehyde co-treated with Ozone] affects cholesterol homeostasis] which results in decreased abundance of Cholesterol, in Lung, Epithelial Cells, Cells, Cultured (PMID 32845096)
- [Acrolein co-treated with methacrylaldehyde co-treated with alpha-pinene co-treated with Ozone] affects cholesterol metabolic process, in Lung, Cell Line (PMID 32699268)
- [[Acrolein co-treated with methacrylaldehyde co-treated with alpha-pinene co-treated with Ozone] affects cholesterol metabolic process] which results in decreased abundance of Cholesterol, in Lung, Cell Line (PMID 32699268)
- [Air Pollutants results in increased abundance of [Acrolein co-treated with methacrylaldehyde co-treated with alpha-pinene co-treated with Ozone]] which affects cholesterol metabolic process, in Lung, Cell Line (PMID 32699268)
- [[Air Pollutants results in increased abundance of [Acrolein co-treated with methacrylaldehyde co-treated with alpha-pinene co-treated with Ozone]] which affects cholesterol metabolic process] which results in decreased abundance of Cholesterol, in Lung, Cell Line (PMID 32699268)
- [Acrolein co-treated with methacrylaldehyde co-treated with alpha-pinene co-treated with Ozone] affects filamentous actin, in Lung, Cell Line (PMID 32699268)
- [Air Pollutants results in increased abundance of [Acrolein co-treated with methacrylaldehyde co-treated with alpha-pinene co-treated with Ozone]] which affects filamentous actin, in Lung, Cell Line (PMID 32699268)
- [Acrolein co-treated with methacrylaldehyde co-treated with alpha-pinene co-treated with Ozone] results in increased RNA modification, in Lung, Cell Line (PMID 32699268)
- [[Acrolein co-treated with methacrylaldehyde co-treated with alpha-pinene co-treated with Ozone] results in increased RNA modification] which results in increased abundance of 8-hydroxyguanosine, in Lung, Cell Line (PMID 32699268)
- [Air Pollutants results in increased abundance of [Acrolein co-treated with methacrylaldehyde co-treated with alpha-pinene co-treated with Ozone]] which results in increased RNA modification, in Lung, Cell Line (PMID 32699268)
- [[Air Pollutants results in increased abundance of [Acrolein co-treated with methacrylaldehyde co-treated with alpha-pinene co-treated with Ozone]] which results in increased RNA modification] which results in increased abundance of 8-hydroxyguanosine, in Lung, Cell Line (PMID 32699268)
